# cAMP-dependent protein kinase complex variant 2
Organism: Saccharomyces cerevisiae S288C
Complex Portal accession: CPX-537
Also called: PKA complex; cyclic AMP-dependent protein kinase complex
Assembly: Heterotetramer

Inactive form of the cAMP-dependent protein kinase which assembles when cAMP concentrations are low. Exists as a tetramer composed of two catalytic subunits and two regulatory subunits. When cAMP concentrations are high, the nucleotide binds to the inhibitory BCY1 subunits, causing dissociation from and activation of the catalytic subunits.

Gene Ontology: cAMP-dependent protein kinase regulator activity (GO:0008603); cAMP-dependent protein kinase complex (GO:0005952)

Components:
1. TPK2 (cAMP-dependent protein kinase type 2, UniProt P06245), 2 copies
2. BCY1 (cAMP-dependent protein kinase regulatory subunit, UniProt P07278), 2 copies

Evidence: biological system reconstruction evidence based on inference from background scientific knowledge used in manual assertion (ECO:0005547)
References: PMID 3037314